Organisms with evidence: Bacillus subtilis subsp. subtilis str. 168
Source: MetaCyc
The source copy stores no step order; order and directions below are inferred from shared metabolites.

Reactions in order:
1. S-(hydroxymethyl)bacillithiol + NAD+ => S-formylbacillithiol + NADH + H+ (EC 1.1.1.306)
   enzyme: S-(hydroxymethyl)bacillithiol dehydrogenase [Bacillus subtilis], encoded by adhA (BSU27010)
   follows step 3
2. S-formylbacillithiol + H2O => bacillithiol + formate + H+ (EC 3.13.1.-)
   no enzyme is linked to this step in the database
3. formaldehyde + bacillithiol => S-(hydroxymethyl)bacillithiol (spontaneous)

Genes (1): adhA

Pathway name: formaldehyde oxidation V (bacillithiol-dependent)

Identifier: PWY-7908
Synonyms: bacillithiol-dependent formaldehyde detoxification
Pathway class: Formaldehyde Oxidation
Expected taxonomic range: Bacteria
